UGT2B17: pathway-derived functional interactions
Reactome functional interaction network. Organism: Homo sapiens.

UGT2B17 is acted on by [expression control] JUN, NFKB1, POU2F1.